Data on one enzyme class from the literature (BRENDA) (part 14 of 14)
Reaction: ATP + nucleoside diphosphate = ADP + nucleoside triphosphate

pH Optimum:
- 8 assay at; Acinetobacter baumannii [Hu 2015]

Enzyme: EC 2.7.4.6: nucleoside-diphosphate kinase.

References:
[Hu 2015] Hu, Y.; Feng, F.; Liu, Y. Structural and functional characterization of Acinetobacter baumannii nucleoside diphosphate kinase (2015), Prog. Biochem. Biophys., 42, 260-267.